Pathway figure: Simplified version of the key factors within the Hippo signaling pathway
Paper: p53 shades of Hippo. Noa Furth, et al. Cell Death Differ. 2018 Jan;25(1):81-92. PMC5729527, F1
Automatic matches of the figure's words to Homo sapiens gene names (unchecked): MST1, LATS2, LATS1, TF

Caption: Simplified version of the key factors within the Hippo signaling pathway. The core of the Hippo pathway consists of MST1 and MST2, members of the Ste20 group of protein kinases; LATS1 and LATS2, members of the AGC kinase family, as well as their adaptor proteins Salvador (WW45) and MOB1, respectively. Activated LATS1/2 kinases phosphorylate the transcriptional co-factors YAP and TAZ on different sites, leading to their inactivation by cytoplasmic sequestering and proteasome-mediated degradation. TF, transcription factor
